MNXR131910: reaction in the MetaNetX namespace

Reaction: GDP (MNXM1103285) + L-Fucosyl-beta-D-galactosyl-1,4-N-acetyl-D-glucosamine (MNXM168110) = GDP-L-fucose (MNXM1364175) + N-acetyllactosamine (MNXM729847)
Not balanced or not checked.
EC numbers: 2.4.1

The same reaction in each source database:
- SABIO-RK 13281: GDP-L-fucose + N-Acetyllactosamine = GDP + L-Fucosyl-beta-D-galactosyl-1,4-N-acetyl-D-glucosamine
